tricarbonyldichlororuthenium (II) dimer
Rattus norvegicus, Comparative Toxicogenomics Database, MeSH C447082

Tricarbonyldichlororuthenium (II) dimer results in decreased expression of mRNA:
- Alpl, Bglap, Runx2 (PMID 20020468)
- Icam1, Tnf (PMID 21584760)

Tricarbonyldichlororuthenium (II) dimer results in decreased expression of protein:
- Hmox2 (PMID 26460608)
- Tnf (PMID 21584760)

Tricarbonyldichlororuthenium (II) dimer results in increased expression of mRNA:
- Il10 (PMID 21584760)

Tricarbonyldichlororuthenium (II) dimer results in increased expression of protein:
- Il10 (PMID 21584760)

Interactions in context:
- tricarbonyldichlororuthenium (II) dimer affects the reaction [Ethanol results in decreased expression of HMOX1 protein] (PMID 26460608)
- tricarbonyldichlororuthenium (II) dimer promotes the reaction [Ethanol results in increased expression of HMOX1 mRNA] (PMID 26460608)
- [tricarbonyldichlororuthenium (II) dimer co-treated with Ethanol] results in decreased expression of HMOX2 protein (PMID 26460608)
- tricarbonyldichlororuthenium (II) dimer inhibits the reaction [Ethanol results in increased expression of IL1B mRNA] (PMID 26460608)
- tricarbonyldichlororuthenium (II) dimer inhibits the reaction [Ethanol results in increased expression of NOS2 mRNA] (PMID 26460608)
- zinc protoporphyrin inhibits the reaction [tricarbonyldichlororuthenium (II) dimer inhibits the reaction [Ethanol results in increased expression of NOS2 mRNA]] (PMID 26460608)
- tricarbonyldichlororuthenium (II) dimer inhibits the reaction [Ethanol results in increased expression of PTGS2 mRNA] (PMID 26460608)

Effects on cell and tissue processes:
- tricarbonyldichlororuthenium (II) dimer inhibits the reaction [[Lipopolysaccharides co-treated with IL13 protein] results in increased cell death], in Microglia, Cells, Cultured (PMID 25715797)
- SB 203580 inhibits the reaction [tricarbonyldichlororuthenium (II) dimer inhibits the reaction [Ethanol results in decreased glutathione biosynthetic process]], in Hepatocytes, Cells, Cultured (PMID 23994557)
- tricarbonyldichlororuthenium (II) dimer affects the reaction [[TNF protein co-treated with IL6 protein co-treated with Ethanol] results in decreased glutathione biosynthetic process], in Hepatocytes, Cells, Cultured (PMID 23994557)
- tricarbonyldichlororuthenium (II) dimer inhibits the reaction [Ethanol results in decreased glutathione biosynthetic process], in Hepatocytes, Cells, Cultured (PMID 23994557)
- tricarbonyldichlororuthenium (II) dimer inhibits the reaction [[TNF protein co-treated with IL6 protein] promotes the reaction [Ethanol results in decreased glutathione biosynthetic process]], in Hepatocytes, Cells, Cultured (PMID 23994557)
- SB 203580 inhibits the reaction [tricarbonyldichlororuthenium (II) dimer inhibits the reaction [Ethanol results in decreased superoxide dismutase activity]], in Hepatocytes, Cells, Cultured (PMID 23994557)
- tricarbonyldichlororuthenium (II) dimer inhibits the reaction [Ethanol results in decreased superoxide dismutase activity], in Hepatocytes, Cells, Cultured (PMID 23994557)
